Organism: Nostoc punctiforme (strain ATCC 29133 / PCC 73102)

Sub-pathway: isopentenyl diphosphate from 1-deoxy-D-xylulose 5-phosphate
Step 1 of 6: 1-deoxy-D-xylulose 5-phosphate reductoisomerase, gene dxr (Npun_R5970), UniProt B2ITX3, EC 1.1.1.267
  1-deoxy-D-xylulose 5-phosphate + NADPH + H(+) => 2-C-methyl-D-erythritol 4-phosphate + NADP(+) [RHEA:13717]
  Cofactors: Mg(2+), Mn(2+)
  Function: Catalyzes the NADPH-dependent rearrangement and reduction of 1-deoxy-D-xylulose-5-phosphate (DXP) to 2-C-methyl-D-erythritol 4-phosphate (MEP).
  Evidence for the pathway: by sequence model
Step 2 of 6: 2-C-methyl-D-erythritol 4-phosphate cytidylyltransferase, gene ispD (Npun_F5020), UniProt B2J1D2, EC 2.7.7.60
  2-C-methyl-D-erythritol 4-phosphate + CTP + H(+) = 4-CDP-2-C-methyl-D-erythritol + diphosphate [RHEA:13429]
  Function: Catalyzes the formation of 4-diphosphocytidyl-2-C-methyl-D-erythritol from CTP and 2-C-methyl-D-erythritol 4-phosphate (MEP).
  Evidence for the pathway: by sequence model
Step 3 of 6: 4-diphosphocytidyl-2-C-methyl-D-erythritol kinase, gene ispE (Npun_R4911), UniProt B2J0A5, EC 2.7.1.148
  4-CDP-2-C-methyl-D-erythritol + ATP = 4-CDP-2-C-methyl-D-erythritol 2-phosphate + ADP + H(+) [RHEA:18437]
  Evidence for the pathway: by sequence model
Step 4 of 6: 2-C-methyl-D-erythritol 2,4-cyclodiphosphate synthase, gene ispF (Npun_F5826), UniProt B2JA49, EC 4.6.1.12
  4-CDP-2-C-methyl-D-erythritol 2-phosphate = 2-C-methyl-D-erythritol 2,4-cyclic diphosphate + CMP [RHEA:23864]
  Cofactors: a divalent metal cation
  Function: Involved in the biosynthesis of isopentenyl diphosphate (IPP) and dimethylallyl diphosphate (DMAPP), two major building blocks of isoprenoid compounds. Catalyzes the conversion of 4-diphosphocytidyl-2-C-methyl-D-erythritol 2-phosphate (CDP-ME2P) to 2-C-methyl-D-erythritol 2,4-cyclodiphosphate (ME-CPP) with a corresponding release of cytidine 5-monophosphate (CMP).
  Evidence for the pathway: by sequence model
Step 5 of 6: 4-hydroxy-3-methylbut-2-en-1-yl diphosphate synthase (ferredoxin), gene ispG (Npun_F5054), UniProt B2J1G1, EC 1.17.7.1
  (2E)-4-hydroxy-3-methylbut-2-enyl diphosphate + 2 oxidized [2Fe-2S]-[ferredoxin] + H2O = 2-C-methyl-D-erythritol 2,4-cyclic diphosphate + 2 reduced [2Fe-2S]-[ferredoxin] + H(+) [RHEA:26119]
  Cofactors: [4Fe-4S] cluster
  Function: Converts 2C-methyl-D-erythritol 2,4-cyclodiphosphate (ME-2,4cPP) into 1-hydroxy-2-methyl-2-(E)-butenyl 4-diphosphate.
  Evidence for the pathway: by sequence model
Step 6 of 6: 4-hydroxy-3-methylbut-2-enyl diphosphate reductase, gene ispH (Npun_R3286), UniProt B2IZV5, EC 1.17.7.4
  isopentenyl diphosphate + 2 oxidized [2Fe-2S]-[ferredoxin] + H2O = (2E)-4-hydroxy-3-methylbut-2-enyl diphosphate + 2 reduced [2Fe-2S]-[ferredoxin] + 2 H(+) [RHEA:24488]
  dimethylallyl diphosphate + 2 oxidized [2Fe-2S]-[ferredoxin] + H2O = (2E)-4-hydroxy-3-methylbut-2-enyl diphosphate + 2 reduced [2Fe-2S]-[ferredoxin] + 2 H(+) [RHEA:24825]
  Cofactors: [4Fe-4S] cluster
  Function: Catalyzes the conversion of 1-hydroxy-2-methyl-2-(E)-butenyl 4-diphosphate (HMBPP) into a mixture of isopentenyl diphosphate (IPP) and dimethylallyl diphosphate (DMAPP). Acts in the terminal step of the DOXP/MEP pathway for isoprenoid precursor biosynthesis.
  Evidence for the pathway: by sequence model

Pathway: isopentenyl diphosphate biosynthesis via DXP pathway (isoprenoid biosynthesis) in Nostoc punctiforme (strain ATCC 29133 / PCC 73102).
